Microglial TYROBP/DAP12 in Alzheimer’s disease: Transduction of physiological and pathological signals across TREM2
Microglial TYROBP/DAP12 in Alzheimer’s disease: Transduction of physiological and pathological signals across TREM2. Jean-Vianney Haure-Mirande, et al. Mol Neurodegener. 2022;17:55. PMC9404585, F1

TYROBP structure and signaling pathway. Left panel: Mouse and human TYROBP: the TYROBP protein consists of a 27-aa leader peptide, a small 14-aa (16-aa in mouse, in blue) extracellular region, a 24-aa transmembrane segment, and a 48-aa (49-aa in mouse) cytoplasmic domain. Because of two cysteine residues (Cys33/35) in its extracellular region, TYROBP forms a disulfide-bonded homodimeric complex. TYROBP contains an immunoreceptor tyrosine-based activation motif (ITAM) in its cytoplasmic region. Right panel: Following ligand-binding by a TYROBP-associated receptor, the ITAM motif can be phosphorylated on its two conserved tyrosine residues by SRC kinases and induce the intracellular recruitment and activation of the spleen tyrosine kinase (SYK). Upon SYK recruitment, several downstream effector molecules such as phosphatidylinositol 3-kinase (PI3K), the small GTPase RAS, or the phospholipase Cγ (PLCγ) are mobilized, resulting in activation of transcription, proliferation, release of cytokines, and phagocytosis. Abbreviations: DAG, diacylglycerol; ERK, extracellular signal-regulated kinase; IP3, inositol trisphosphate; ITAM, immunoreceptor tyrosine-based activation motif; MEK, mitogen-activated protein kinase kinase; PI3K, phosphatidylinositol 3-kinase; PIP3, phosphatidylinositol-3,4,5-trisphosphate; PLCγ, phospholipase Cγ; SYK, spleen tyrosine kinase; TYROBP, tyrosine kinase binding protein; Y, Tyrosine

Possible Homo sapiens genes, matched automatically to the figure's text: TYROBP, SRC, MTOR, SYK
